A compound

Properties
- Formula: C10H16N2O6R2

Reactions
- Ornithine lipid + 2-Oxoglutarate + Oxygen <=> this compound + Succinate + CO2 (R11948, EC 1.14.11.58)

The compound described above: 2-Hydroxyornithine lipid
KEGG compound C21794

Comment
- Generic compound in reaction hierarchy
